Rac1 activation is regulated by GEFs and GAP
The Regulatory Role of Rac1, a Small Molecular Weight GTPase, in the Development of Diabetic Retinopathy. Nikhil Sahajpal, et al. J Clin Med. 2019 Jul;8(7):965. PMC6678477, F1

Rac1 activation is regulated by GEFs and GAP. In diabetes Tiam1 and Vav2 are upregulated, and these GEFs activate Rac1 leading to increased Rac1-Nox2-ROS signaling pathway. Furthermore, increase in p66Shc displaces Sos1 from Grb2, leading to Rac1 activation. Hyperglycemia also increases prenylation enzyme FNTA and decreases GDI, that further helps Rac1 translocation to the membrane for Nox2 holoenzyme assembly. Increased ROS production by Nox2 augments mitochondrial damage, leading to capillary cell apoptosis and the development of diabetic retinopathy

Possible Homo sapiens genes, matched automatically to the figure's text: TIAM1, SOS1, VAV2, RAC1
Possible Mus musculus genes, matched automatically to the figure's text: Tiam1, Sos1, Vav2, Rac1
